sypb (ZFIN:ZDB-GENE-040718-205)
GO-CAM causal activity model. Organism: Danio rerio.

Annotated activities:
- sypb acts causally upstream of or within retina development in camera-type eye [PMID 30924555]
- sypb acts causally upstream of or within glial cell development [PMID 30924555]